Saccharin
KEGG drug group DG01356

[Members]
- D01085  Saccharin (JP18/NF)
- D02192  Saccharin sodium (USP); Saccharin sodium hydrate (JP18)  <JP>
- D05781  Saccharin calcium (USP)
- D08500  Saccharin sodium
